Ortholog: microRNA 379
KEGG ortholog K17134
Symbol: MIR379

Functional classification:
- KEGG Orthology (KO) > Brite Hierarchies > Protein families: signaling and cellular processes > Exosome
- KEGG Orthology (KO) > Brite Hierarchies > RNA family > Non-coding RNAs
- Exosome > Exosomal RNA > Exosomal RNA of saliva
- Non-coding RNAs > Other eukaryotic RNA > Micro RNA

Genes in model organisms:
- Homo sapiens (human): MIR379
- Mus musculus (house mouse): Mir379
- Rattus norvegicus (rat): Mir379

References:
- Khan S et al. miR-379 regulates cyclin B1 expression and is decreased in breast cancer. PLoS One 8:e68753 (2013) doi:10.1371/journal.pone.0068753
